# (Gal)8 (Glc)1 (GlcNAc)5 (LFuc)2 (Cer)1
KEGG glycan G05373

[Properties]
- Mass: 2767.5 (Cer)
- Composition: (Gal)8 (Glc)1 (GlcNAc)5 (LFuc)2 (Cer)1

[Classification]
- Glycan epitopes [br08111.html]

[Cross-references]
- CCSD
- GlyTouCan: G01200BW
- JCGGDB: JCGG-STR028927
